O18-antigen biosynthesis glucosyltransferase
KEGG ortholog K23101
Symbol: wekV

Pathways
O-Antigen repeat unit biosynthesis (map00542)

Functional classification
KEGG Orthology (KO) > Brite Hierarchies > Protein families: metabolism > Lipopolysaccharide biosynthesis proteins
Lipopolysaccharide biosynthesis proteins > O-antigen repeat unit

Cross-references
COG: COG0438
CAZy: GT4

References
Li D et al. A multiplex PCR method to detect 14 Escherichia coli serogroups associated with urinary tract infections. J Microbiol Methods 82:71-7 (2010) PMID:20434495
